Pathway: L-arabinan degradation
Organism: Penicillium canescens

Class: Glycan metabolism

Member: Alpha-L-arabinofuranosidase A, gene abfA, UniProt U6A629, EC 3.2.1.55
  Hydrolysis of terminal non-reducing alpha-L-arabinofuranoside residues in alpha-L-arabinosides. PMID:14640962
  Location: Secreted
  Function: Secreted alpha-L-arabinofuranosidase that actively hydrolyzes p-NP-alpha-L-arabinofuranoside. Exhibits significant activity against polymeric arabinose-containing substrates such as arabinan and arabinoxylan. Also hydrolyzes low-molecular-weight and polymeric galactoside-containing substrates such as galactan, xyloglycan, and p-NP-beta-D-galactopyranoside.
Member: Alpha-L-arabinofuranosidase B, gene abfB, UniProt U6BLZ9, EC 3.2.1.55
  Hydrolysis of terminal non-reducing alpha-L-arabinofuranoside residues in alpha-L-arabinosides. PMID:14640962
  Location: Secreted
  Function: Secreted alpha-L-arabinofuranosidase that actively hydrolyzes p-NP-alpha-L-arabinofuranoside and is specific for furanose configuration of the carbohydrate ring. Also exhibits significant activity against polymeric arabinose-containing substrates such as arabinan and arabinoxylan, a major component of plant hemicellulose.
